CLIP4: innate immunity interactions
Curated in InnateDB. Organism: Homo sapiens.

- APP physically associates with CLIP4 (physical association). protein array, PMID 21832049